A KEGG ortholog group

Reactions catalysed:
* Phthalate + Oxygen + NADH + H+ <=> Phthalate 3,4-cis-dihydrodiol + NAD+ (R09227)

Pathways:
* Polycyclic aromatic hydrocarbon degradation (map00624)
* Metabolic pathways (map01100)
* Microbial metabolism in diverse environments (map01120)
* Degradation of aromatic compounds (map01220)

Modules:
* Phthalate degradation, phthalate => protocatechuate (M00636)

Functional classification:
* Dioxygenases [br01602.html] > Dioxygenases in aromatic ring cleavage

This ortholog is phthalate 3,4-dioxygenase ferredoxin component.
KEGG ortholog K18253
Symbol: phtAc

References:
* Stingley RL et al. Molecular characterization of a phenanthrene degradation pathway in Mycobacterium vanbaalenii PYR-1. Biochem Biophys Res Commun 322:133-46 (2004) doi:10.1016/j.bbrc.2004.07.089
